MNXR105655: Y+LAT2 Utilized transport

Reaction: L-proline [side 1] + Na(+) [side 2] + L-serine [side 2] = L-proline [side 2] + Na(+) [side 1] + L-serine [side 1]
Mass and charge balanced. Transport between compartments.
Compounds:
- L-proline (MNXM114; chebi:60039), C5H9NO2, charge 0, SMILES O=C([O-])[C@@H]1CCC[NH2+]1
- Na(+) (MNXM27; chebi:29101), Na, charge 1, SMILES [Na+]
- L-serine (MNXM737787; chebi:33384), C3H7NO3, charge 0, SMILES [NH3+][C@@H](CO)C(=O)[O-]

The same reaction in each source database:
- BiGG r1726 (Y+LAT2 Utilized transport): Sodium [cytosol] + L-Serine [cytosol] + L-Proline [extracellular] = L-Proline [cytosol] + Sodium [extracellular] + L-Serine [extracellular]
- VMH r1726: Sodium [extracellular] + L-serine [extracellular] + L-proline [cytosol] => Sodium [cytosol] + L-serine [cytosol] + L-proline [extracellular]
